ModelSEED model template for fungi. Each reaction is followed by the functional roles that bring it into a model.

H2O + Strictosidine <=> Tryptamine + Secologanin (rxn02655; conditional)
H2O + Strictosidine <=> D-Glucose + Strictosidine aglycone (rxn02704; conditional)
NADP + Geissoschizine <=> NADPH + 4,21-Dehydrogeissoschizine (rxn02722; conditional)
4,21-Dehydrogeissoschizine <=> H+ + Cathenamine (rxn04078; gapfilling)
NADPH + 2 H+ + Cathenamine <=> NADP + Ajmalicine (rxn04079; gapfilling)
H2O + Polyneuridine aldehyde <=> CO2 + Methanol + 16-Epivellosimine (rxn04058; conditional)
16-Epivellosimine <=> Vellosimine (rxn04059; gapfilling)
NADP + Sarpagan-17-ol <=> NADPH + H+ + Vellosimine (rxn04060; conditional)
  requires: vellosimine dehydrogenase (EC 1.1.1.273)
NADPH + O2 + 2 H+ + Sarpagan-17-ol <=> H2O + NADP + Sarpagine (rxn04061; conditional)
Strictosidine aglycone <=> Dialdehyde (rxn04076; gapfilling)
Dialdehyde <=> H2O + 4,21-Dehydrocorynantheine aldehyde (rxn04077; gapfilling)
4,21-Dehydrocorynantheine aldehyde <=> 4,21-Dehydrogeissoschizine (rxn04057; gapfilling)
4,21-Dehydrogeissoschizine <=> 19-epi-Cathenamine (rxn04104; gapfilling)
NADPH + H+ + 19-epi-Cathenamine <=> NADP + 19-epi-Ajmalicine (rxn04105; gapfilling)
H+ + Stemmadenine <=> H2O + Tabersonine (rxn04084; gapfilling)
NADPH + O2 + H+ + Tabersonine <=> H2O + NADP + 16-Hydroxytabersonine (rxn04086; conditional)
S-Adenosyl-L-methionine + 16-Hydroxytabersonine <=> S-Adenosyl-homocysteine + H+ + 16-Methoxytabersonine (rxn04114; conditional)
H2O + 16-Methoxytabersonine <=> 16-Methoxy-2,3-dihydro-3-hydroxytabersonine (rxn04087; gapfilling)
S-Adenosyl-L-methionine + 16-Methoxy-2,3-dihydro-3-hydroxytabersonine <=> S-Adenosyl-homocysteine + H+ + Deacetoxyvindoline (rxn02819; conditional)
O2 + 2-Oxoglutarate + Deacetoxyvindoline <=> CO2 + Succinate + Deacetylvindoline (rxn04088; conditional)
Acetyl-CoA + Deacetylvindoline <=> CoA + Vindoline (rxn02311; conditional)
H+ + Vindoline + Catharanthine <=> 3',4'-Anhydrovinblastine (rxn04089; gapfilling)
Stemmadenine <=> H2O + Catharanthine (rxn04085; gapfilling)
H2O + 3',4'-Anhydrovinblastine <=> Vinblastine (rxn04090; gapfilling)
NADP + 17-O-Acetylnorajmaline <=> NADPH + H+ + 1,2-Dihydrovomilenine (rxn04109; conditional)
NADP + 1,2-Dihydrovomilenine <=> NADPH + H+ + Vomilenine (rxn04108; conditional)
UDP-glucose + Vomilenine <=> UDP + H+ + Raucaffricine (rxn04112; conditional)
H2O + Raucaffricine <=> D-Glucose + Vomilenine (rxn02631; conditional)
H2O + 17-O-Acetylnorajmaline <=> Acetate + H+ + Norajmaline (rxn04110; conditional)
S-Adenosyl-L-methionine + Norajmaline <=> S-Adenosyl-homocysteine + Ajmaline (rxn04111; gapfilling)
NADPH + 2 H+ + Cathenamine <=> NADP + Tetrahydroalstonine (rxn04080; gapfilling)
NADPH + O2 + H+ + Tabersonine <=> H2O + NADP + Lochnericine (rxn04097; gapfilling)
H2O + Tabersonine <=> Minovincinine (rxn04100; gapfilling)
Acetyl-CoA + Minovincinine <=> CoA + Echitovenine (rxn04101; gapfilling)
Acetyl-CoA + 16-Epivellosimine <=> CoA + Vinorine (rxn04106; conditional)
NADPH + O2 + H+ + Vinorine <=> H2O + NADP + Vomilenine (rxn04107; conditional)

The pathway above is Indole alkaloid biosynthesis.